USP19 (ubiquitin specific peptidase 19)
Signalling relations curated in SPIKE. Organism: Homo sapiens.

Upstream: ATM regulates (effect not stated) USP19 by phosphorylation [Matsuoka 2007, PMID 17525332]